Reaction: NADP+ + Mannitol <-> H+ + NADPH + D-Fructose (SABIO-RK)

Bos taurus: aldehyde reductase (EC 1.1.1.21).
  NADPH + H+ + D-Fructose => NADP+ + Mannitol; rate law Sequential ordered Bi Bi; recombinant; pH 6.2, 37 °C; kcat/Km(D-Fructose) 6.5 M^-1 s^-1, concentration(NADPH) 0 to 5e-05 M, Vmax 3.333e-07 mol s^-1 g^-1, Kd(NADPH) 5.41e-06 ± 5e-07 M, Km(NADPH) 8.2e-06 ± 1e-06 M, Km(D-Fructose) 0.023 M, kcat 0.015 s^-1
Uromyces fabae: D-arabinitol dehydrogenase (NADP+) (EC 1.1.1.287), ARD1 (Q4R0J7). Source: Characterization of a Novel NADP+- Dependent D-Arabitol Dehydrogenase from the Plant Pathogen Uromyces fabae (PMID 15796718).
  NADPH + D-Fructose + H+ => Mannitol + NADP+; recombinant; pH 6; Km(D-Fructose) 0.16 M, Vmax 4.717e-08 mol s^-1 g^-1, Km(NADPH) 0.00016 M, Vmax 2.75e-08 mol s^-1 g^-1, concentration(NADPH) 1.25e-05 to 0.0007 M, concentration(D-Fructose) 0.001 to 1 M
  Mannitol + NADP+ => D-Fructose + NADPH + H+; recombinant; pH 9; Km(Mannitol) 0.425 M, Vmax 1.433e-08 mol s^-1 g^-1, Km(NADP+) 7e-05 M, concentration(Mannitol) 0.001 to 1 M, concentration(NADP+) 1.25e-05 to 0.0007 M, Vmax 1.133e-08 mol s^-1 g^-1